# FGFR1+KL
Organism: Homo sapiens

Ligands in cell-cell communication lists:
- FGF23 (Fibroblast growth factor 23): listed by CellPhoneDB v5; Signaling by Fibroblast growth factor; ligand-receptor; PMID 25772309